# acylphloroglucinol glucosyltransferase
EC 2.4.1.358
Class: Transferases > Glycosyltransferases > Hexosyltransferases
Systematic name: UDP-alpha-D-glucose:2-acylphloroglucinol 1-O-beta-glucosyltransferase
Also called: UGT71K3

## Reaction
* UDP-alpha-D-glucose + 2-acylphloroglucinol = UDP + 2-acylphloroglucinol 1-O-beta-D-glucoside

## Reactions in KEGG
* UDP-glucose + 2-Acylphloroglucinol <=> UDP + 2-Acylphloroglucinol 1-O-beta-D-glucoside (R12160)

## Substrates
* UDP-alpha-D-glucose; 2-acylphloroglucinol

## Products
* UDP; 2-acylphloroglucinol 1-O-beta-D-glucoside

## Comment
* Isolated from strawberries (Fragaria X ananassa). Acts best on phloroisovalerophenone and phlorobutyrophenone but will also glycosylate many other phenolic compounds. A minor product of the reaction is the 5-O-beta-D-glucoside.

## Orthologs
* acylphloroglucinol glucosyltransferase (UGT71K3, K22950)

## History
* EC 2.4.1.358 created 2018

## References
* Song C et al. A UDP-glucosyltransferase functions in both acylphloroglucinol glucoside and anthocyanin biosynthesis in strawberry (Fragaria x ananassa). Plant J 85:730-42 (2016) PMID:26859691
